Triglycerol Degradation in Homo sapiens
Subsystem of Bordbar2011_TissueSpecific-Adipocyte_MetabolicNetwork (BioModels MODEL1111070000), a genome-scale metabolic model of Homo sapiens. It holds 4 reactions and 5 genes.

1. triacylglycerol hydrolase, human myocyte (TRIGH_Hsa_Adp)
   H2O + 0.001 triglyceride, human adipoctye → 0.001 1,2-Diacylglycerol, human adipocyte + 0.001 Average fatty acid, human adipocyte + H+  (cytoplasm)
   Genes: NM_001807.3

2. diacylglycerol hydrolase, human adipocyte (DAGH_Hsa_Adp)
   0.001 1,2-Diacylglycerol, human adipocyte + H2O → 0.001 Average fatty acid, human adipocyte + H+ + 0.001 monoacylglycerol, human adipocyte  (cytoplasm)
   Genes: NM_006133.1 or NM_139179.1

3. Average fatty acid pseudoabstractase (FAVGPA_Hsa_Adp)
   0.001 Average fatty acid, human adipocyte → 0.001 docosenoate (C22:1, n-9) + 0.002 docosahexaenoate (C22:6, n-3) + 0.002 docosapentaenoate (C22:5, n-3) + 0.007 dodecanoate (C12:0) + 0.002 Eicosanoate (n-C20:0) + 0.003 eicosadienoate (C20:2, n-6) + 0.002 eicosenoate (C20:1, n-11) + 0.007 eicosenoate (C20:1, n-9) + 0.003 eicosatrienoate (C20:3, n-6) + 0.004 eicosatetraenoate (C20:4, n-6) + 0.243 hexadecanoate (n-C16:0) + 0.03 hexadecenoate (C16:1, n-7) + 0.005 hexadecenoate (C16:1, n-9) + 0.003 heptadecenoate (C17:1, n-8) + 0.064 octadecanoate (n-C18:0) + 0.003 octadecenoate (C18:1, n-5) + 0.018 octadecenoate (C18:1, n-7) + 0.393 octadecenoate (C18:1, n-9) + 0.005 octadecatrienoate (C18:3, n-3) + 0.159 octadecadienoate (C18:2, n-6) + 0.002 ocosatetraenoate (C22:4, n-6) + 0.003 pentadecanoate (C15:0) + 0.037 tetradecanoate (C14:0) + 0.002 tetradecenoate (C14:1, n-5)  (cytoplasm)

4. monoacylglycerol hydrolase, human adipocyte (MAGH_Hsa_Adp)
   H2O + 0.001 monoacylglycerol, human adipocyte → 0.001 Average fatty acid, human adipocyte + Glycerol + H+  (cytoplasm)
   Genes: NM_001003794.1 or NM_007283.5